Reaction: 3'-L-Phenylalanyl-floxuridine + H2O = floxuridine + L-phenylalanine
Not balanced or not checked.
Compounds:
- 3'-L-Phenylalanyl-floxuridine (MNXM166059; sabiorkM:27699)
- H2O (WATER; mnx:WATER), H2O, charge 0, SMILES [H]O[H]
- floxuridine (MNXM6122; chebi:60761), C9H11FN2O5, charge 0, SMILES O=C1NC(=O)N([C@H]2C[C@H](O)[C@@H](CO)O2)C=C1F
- L-phenylalanine (MNXM741664; chebi:58095), C9H11NO2, charge 0, SMILES [NH3+][C@@H](CC1=CC=CC=C1)C(=O)[O-]

The same reaction in each source database:
- SABIO-RK: H2O + 3'-L-Phenylalanyl-floxuridine = L-Phenylalanine + 5-Fluorodeoxyuridine

Names: carboxylesterase
EC numbers: 3.1.1.1 (carboxylesterase)
Source identifiers: SABIO-RK 12409
MetaNetX MNXR131299
